Sphingomyelinase D-like protein {ECO:0000313|EMBL:AJV88488.1} (Dermonecrotic toxin StSicTox-betaIB1i, A0A0D4WV12), Sicarius terrosus

Lipid metabolism enzyme curated in SwissLipids (SLP:000001962). Curated reactions: 2.

1. N-dodecanoyl-heptadecasphing-4-enine-1-phosphoethanolamine => ethanolamine + N-dodecanoyl-heptadecasphing-4-enine-1,3-cyclic phosphate (RHEA:60617)
2. 1-tetradecanoyl-sn-glycero-3-phosphoethanolamine => 1-tetradecanoyl-sn-glycero-2,3-cyclic phosphate + ethanolamine (RHEA:60609)